# Argininosuccinate synthase (gene ARGG, UniProt A7H4E9, HMDBP12508); also called Citrulline--aspartate ligase

Organism: Campylobacter jejuni subsp. doylei 269.97
EC: 6.3.4.5
Domains: Arginosuc_synth (PF00764)

## Reactions
Adenosine triphosphate + Citrulline + L-Aspartic acid = Adenosine monophosphate + Pyrophosphate + Argininosuccinic acid (experimental data; R01954)

## Associated metabolites
Carbamoyl

## Pathways
Alanine, aspartate and glutamate metabolism (map00250); Arginine biosynthesis (map00220); Biosynthesis of amino acids (map01230); Biosynthesis of secondary metabolites (map01110); L-arginine biosynthesis

## Gene Ontology
Biological process: arginine biosynthetic process
Cellular component: cytoplasm
Molecular function: ATP binding; argininosuccinate synthase activity